Organism: Squalus acanthias
Source: iPTMnet
Note: the organism is that of the substrates

Substrates (phosphorylation sites) (1):
- SLC12A2: T175 (UniProt); T179 (UniProt); T184 (UniProt); PMID 16669787, 12145304

Enzyme: STK39
